AZ 960
Type: chemical
Organism: Homo sapiens
Identifier: CID:25099184

Targets:
1. AZ 960 (chemical) down-regulates JAK2 by chemical inhibition. Other